Transport systems of one family in the Transporter Classification Database (Putative transport proteins).

Putative porin of 201 aas and 8 putative β-TMSs.
  Example: PP of Cytophaga hutchinsonii [Bacteroidetes]
  Protein: Q11Y85 - Putative uncharacterized protein - Cytophaga hutchinsonii (strain ATCC 33406 / NCIMB 9469)

Putative porin of 180 aas
  Example: PP of Bacteroides fragilis [Bacteroidetes]
  Protein: Q64QT4 - Uncharacterized protein - Bacteroides fragilis (strain YCH46) - 1 TMS

Putative porin of 175 aas
  Example: PP of Pedobacter heparinus [Bacteroidetes]
  Protein: C6Y1A5 - Putative uncharacterized protein - Pedobacter heparinus (strain ATCC 13125 / DSM 2366 / NCIB 9290)

Putative porin of 202 aas and 9 putative beta strands.
  Example: PP of Riemerella anatipestifer [Bacteroidetes]
  Protein: J9R803 - Uncharacterized protein - Riemerella anatipestifer RA-CH-1

Together, these records describe The DUF3575 Putative Porin (DUF3575) Family (TC 9.B.171).